# [Protein]-N6-[(R)-dihydrolipoyl]-L-lysine
KEGG compound C16832
Also called: [Lipoyl-carrier protein]-N6-[(R)-dihydrolipoyl]-L-lysine; Protein N6-(dihydrolipoyl)lysine

## Properties
  Formula: C8H16NOS2R

## Reactions
  [Protein]-N6-(octanoyl)-L-lysine + [Fe-S] cluster scaffold protein carrying a [4Fe-4S]2+ cluster + 2 S-Adenosyl-L-methionine + 2 Reduced [2Fe-2S] ferredoxin + 8 H+ <=> [Protein]-N6-[(R)-dihydrolipoyl]-L-lysine + [Fe-S] cluster scaffold protein + 2 Hydrogen sulfide + 4 Fe2+ + 2 L-Methionine + 2 5'-Deoxyadenosine + 2 Oxidized [2Fe-2S] ferredoxin (R07767, EC 2.8.1.8)
  [Protein]-N6-[(R)-dihydrolipoyl]-L-lysine + NAD+ <=> Protein N6-(lipoyl)lysine + NADH + H+ (R08550, EC 1.8.1.4)
  [Protein]-N6-[(R)-dihydrolipoyl]-L-lysine + ROOH <=> Protein N6-(lipoyl)lysine + H2O + ROH (R12602, EC 1.11.1.28)
  4-Methyl-2-oxopentanoate + Malonyl-[acyl-carrier protein] + Protein N6-(lipoyl)lysine <=> 5-Methyl-3-oxohexanoyl-[acyl-carrier-protein] + [Protein]-N6-[(R)-dihydrolipoyl]-L-lysine + 2 CO2 (R13437, EC 2.3.1.328)
  D-Xylulose 5-phosphate + Acyl-carrier protein + Enzyme N6-(lipoyl)lysine <=> D-Glyceraldehyde 3-phosphate + Glycolyl-[acp] + [Protein]-N6-[(R)-dihydrolipoyl]-L-lysine (R13512, EC 2.3.1.330)
  [Lipoyl-carrier protein]-N6-[glycolyl-(R)-dihydrolipoyl]-L-lysine + Acyl-carrier protein <=> Glycolyl-[acp] + [Protein]-N6-[(R)-dihydrolipoyl]-L-lysine (R13514, EC 2.3.1.330)
  [Protein]-S-sulfanyl-L-cysteine + 2 Protein N6-(lipoyl)lysine + 3 H2O <=> [Protein]-L-cysteine + 2 [Protein]-N6-[(R)-dihydrolipoyl]-L-lysine + Sulfite (R13542, EC 1.8.4.17)

## Comment
  Generic compound in reaction hierarchy
  R = E2 subunit of oxo-acid dehydrogenase complexes or H protein

## Cross-references
  PubChem: 96023356
  ChEBI: 80760
